Urdamycin A (cpd09166) in ModelSEED biochemistry

formula C43H56O17, charge 0, mass 844.0; SMILES C[C@@H]1O[C@@H](O[C@@H]2C[C@H](c3ccc4c(c3O)C(=O)C3=C(C4=O)[C@@]4(O[C@H]5CC[C@H](O)[C@H](C)O5)C(=O)C[C@](C)(O)C[C@@]4(O)C=C3)O[C@H](C)[C@H]2O)CC[C@@H]1O[C@H]1C[C@@H](O)[C@H](O)[C@@H](C)O1; InChIKey FJSYXNOFZQFOAN-FXPMUEKOSA-N

Synonyms: Kerriamycin B

KEGG C12413; MetaCyc CPD-12947

Formed in:
- Urdamycin G + dTDP-beta-D-olivose <=> H+ + dTDP + Urdamycin A (rxn04503)
- dTDP-D-olivose + Urdamycin G <=> H+ + dTDP + Urdamycin A (rxn14253, EC 2.4.1.-)